Thioproperazine
Organism: Homo sapiens

Receptors in cell-cell communication lists:
1. ACKR3 (Atypical chemokine receptor 3): listed by MetaLinksDB; metabolite binding; score 275
2. ADORA1 (Adenosine receptor A1): listed by MetaLinksDB; metabolite binding; score 275
3. ADORA2A (Adenosine receptor A2a): listed by MetaLinksDB; metabolite binding; score 275
4. ADORA2B (Adenosine receptor A2b): listed by MetaLinksDB; metabolite binding; score 275
5. ADRA1A (Alpha-1A adrenergic receptor): listed by MetaLinksDB; metabolite binding; score 850; metabolite inhibition
6. ADRA1B (Alpha-1B adrenergic receptor): listed by MetaLinksDB; metabolite binding; score 850; metabolite inhibition
7. ADRA1D (Alpha-1D adrenergic receptor): listed by MetaLinksDB; metabolite binding; score 275
8. ADRA2A (Alpha-2A adrenergic receptor): listed by MetaLinksDB; metabolite binding; score 275
9. ADRA2C (Alpha-2C adrenergic receptor): listed by MetaLinksDB; metabolite binding; score 275
10. ADRB1 (Beta-1 adrenergic receptor): listed by MetaLinksDB; metabolite binding; score 330
11. ADRB2 (Beta-2 adrenergic receptor): listed by MetaLinksDB; metabolite binding; score 351
12. ADRB3 (Beta-3 adrenergic receptor): listed by MetaLinksDB; metabolite binding; score 338
13. AGTR1 (Type-1 angiotensin II receptor): listed by MetaLinksDB; metabolite binding; score 275
14. AGTR2 (Type-2 angiotensin II receptor): listed by MetaLinksDB; metabolite binding; score 275
15. APLNR (Apelin receptor): listed by MetaLinksDB; metabolite binding; score 275
16. AVPR1A (Vasopressin V1a receptor): listed by MetaLinksDB; metabolite binding; score 275
17. AVPR1B (Vasopressin V1b receptor): listed by MetaLinksDB; metabolite binding; score 275
18. AVPR2 (Vasopressin V2 receptor): listed by MetaLinksDB; metabolite binding; score 275
19. BDKRB1 (B1 bradykinin receptor): listed by MetaLinksDB; metabolite binding; score 275
20. BRS3 (Bombesin receptor subtype-3): listed by MetaLinksDB; metabolite binding; score 275
21. CCKAR (Cholecystokinin receptor type A): listed by MetaLinksDB; metabolite binding; score 275
22. CCKBR (Gastrin/cholecystokinin type B receptor): listed by MetaLinksDB; metabolite binding; score 275
23. CCR1 (C-C chemokine receptor type 1): listed by MetaLinksDB; metabolite binding; score 275
24. CCR3 (C-C chemokine receptor type 3): listed by MetaLinksDB; metabolite binding; score 275
25. CCR4 (C-C chemokine receptor type 4): listed by MetaLinksDB; metabolite binding; score 275
26. CCR5 (C-C chemokine receptor type 5): listed by MetaLinksDB; metabolite binding; score 275
27. CCR9 (C-C chemokine receptor type 9): listed by MetaLinksDB; metabolite binding; score 275
28. CNR1 (Cannabinoid receptor 1): listed by MetaLinksDB; metabolite binding; score 275
29. CNR2 (Cannabinoid receptor 2): listed by MetaLinksDB; metabolite binding; score 275
30. CXCR4 (C-X-C chemokine receptor type 4): listed by MetaLinksDB; metabolite binding; score 275
31. CXCR6 (C-X-C chemokine receptor type 6): listed by MetaLinksDB; metabolite binding; score 275
32. DRD2 (Dopamine receptor D2): listed by MetaLinksDB; metabolite binding; score 951; metabolite inhibition
33. DRD3 (Dopamine receptor D3): listed by MetaLinksDB; metabolite binding; score 968
34. DRD4 (Dopamine receptor D4): listed by MetaLinksDB; metabolite binding; score 727
35. DRD5 (Dopamine receptor D5): listed by MetaLinksDB; metabolite binding; score 275
36. EDNRA (Endothelin-1 receptor): listed by MetaLinksDB; metabolite binding; score 275
37. EDNRB (Endothelin receptor type B): listed by MetaLinksDB; metabolite binding; score 275
38. FFAR4 (Free fatty acid receptor 4): listed by MetaLinksDB; metabolite binding; score 275
39. GALR1 (Galanin receptor type 1): listed by MetaLinksDB; metabolite binding; score 275
40. GALR2 (Galanin receptor type 2): listed by MetaLinksDB; metabolite binding; score 275
41. GALR3 (Galanin receptor type 3): listed by MetaLinksDB; metabolite binding; score 275
42. GHSR (Growth hormone secretagogue receptor type 1): listed by MetaLinksDB; metabolite binding; score 275
43. GNRHR (Gonadotropin-releasing hormone receptor): listed by MetaLinksDB; metabolite binding; score 275
44. GPR119 (Glucose-dependent insulinotropic receptor): listed by MetaLinksDB; metabolite binding; score 275
45. GPR12 (G protein-coupled receptor 12): listed by MetaLinksDB; metabolite binding; score 275
46. GPR135 (G protein-coupled receptor 135): listed by MetaLinksDB; metabolite binding; score 275
47. GPR139 (Probable G protein-coupled receptor 139): listed by MetaLinksDB; metabolite binding; score 275
48. GPR142 (G protein-coupled receptor 142): listed by MetaLinksDB; metabolite binding; score 275
49. GPR148 (Probable G protein-coupled receptor 148): listed by MetaLinksDB; metabolite binding; score 275
50. GPR150 (Probable G protein-coupled receptor 150): listed by MetaLinksDB; metabolite binding; score 275
51. GPR151 (G protein-coupled receptor 151): listed by MetaLinksDB; metabolite binding; score 275
52. GPR173 (Probable G protein-coupled receptor 173): listed by MetaLinksDB; metabolite binding; score 275
53. GPR176 (G protein-coupled receptor 176): listed by MetaLinksDB; metabolite binding; score 275
54. GPR19 (Probable G protein-coupled receptor 19): listed by MetaLinksDB; metabolite binding; score 275
55. GPR22 (G protein-coupled receptor 22): listed by MetaLinksDB; metabolite binding; score 275
56. GPR26 (G protein-coupled receptor 26): listed by MetaLinksDB; metabolite binding; score 275
57. GPR27 (Probable G protein-coupled receptor 27): listed by MetaLinksDB; metabolite binding; score 275
58. GPR3 (G protein-coupled receptor 3): listed by MetaLinksDB; metabolite binding; score 275
59. GPR37 (Prosaposin receptor GPR37): listed by MetaLinksDB; metabolite binding; score 275
60. GPR37L1 (G protein-coupled receptor 37-like 1): listed by MetaLinksDB; metabolite binding; score 275
61. GPR39 (G protein-coupled receptor 39): listed by MetaLinksDB; metabolite binding; score 275
62. GPR45 (Probable G protein-coupled receptor 45): listed by MetaLinksDB; metabolite binding; score 275
63. GPR52 (G protein-coupled receptor 52): listed by MetaLinksDB; metabolite binding; score 275
64. GPR6 (G protein-coupled receptor 6): listed by MetaLinksDB; metabolite binding; score 275
65. GPR61 (G protein-coupled receptor 61): listed by MetaLinksDB; metabolite binding; score 275
66. GPR62 (G protein-coupled receptor 62): listed by MetaLinksDB; metabolite binding; score 275
67. GPR63 (Probable G protein-coupled receptor 63): listed by MetaLinksDB; metabolite binding; score 275
68. GPR65 (G protein-coupled receptor 65): listed by MetaLinksDB; metabolite binding; score 275
69. GPR78 (G protein-coupled receptor 78): listed by MetaLinksDB; metabolite binding; score 275
70. GPR83 (G protein-coupled receptor 83): listed by MetaLinksDB; metabolite binding; score 275
71. GPR84 (G protein-coupled receptor 84): listed by MetaLinksDB; metabolite binding; score 275
72. GPR85 (Probable G protein-coupled receptor 85): listed by MetaLinksDB; metabolite binding; score 275
73. GPR88 (G protein-coupled receptor 88): listed by MetaLinksDB; metabolite binding; score 275
74. GRPR (Gastrin-releasing peptide receptor): listed by MetaLinksDB; metabolite binding; score 275
75. HCRTR1 (Orexin/Hypocretin receptor type 1): listed by MetaLinksDB; metabolite binding; score 275
76. HCRTR2 (Orexin receptor type 2): listed by MetaLinksDB; metabolite binding; score 275
77. HRH2 (Histamine H2 receptor): listed by MetaLinksDB; metabolite binding; score 275
78. HRH3 (Histamine H3 receptor): listed by MetaLinksDB; metabolite binding; score 275
79. HRH4 (Histamine H4 receptor): listed by MetaLinksDB; metabolite binding; score 275
80. HTR1A (5-hydroxytryptamine receptor 1A): listed by MetaLinksDB; metabolite binding; score 850; metabolite inhibition
81. HTR1B (5-hydroxytryptamine receptor 1B): listed by MetaLinksDB; metabolite binding; score 275
82. HTR1E (5-hydroxytryptamine receptor 1E): listed by MetaLinksDB; metabolite binding; score 275
83. HTR1F (5-hydroxytryptamine receptor 1F): listed by MetaLinksDB; metabolite binding; score 275
84. HTR2B (5-hydroxytryptamine receptor 2B): listed by MetaLinksDB; metabolite binding; score 275
85. HTR2C (5-hydroxytryptamine receptor 2C): listed by MetaLinksDB; metabolite binding; score 275
86. HTR4 (5-hydroxytryptamine receptor 4): listed by MetaLinksDB; metabolite binding; score 275
87. HTR5A (5-hydroxytryptamine receptor 5A): listed by MetaLinksDB; metabolite binding; score 275
88. HTR6 (5-hydroxytryptamine receptor 6): listed by MetaLinksDB; metabolite binding; score 275
89. HTR7 (5-hydroxytryptamine receptor 7): listed by MetaLinksDB; metabolite binding; score 275
90. KISS1R (KiSS-1 receptor): listed by MetaLinksDB; metabolite binding; score 275
91. LPAR1 (Lysophosphatidic acid receptor 1): listed by MetaLinksDB; metabolite binding; score 275
92. LPAR2 (Lysophosphatidic acid receptor 2): listed by MetaLinksDB; metabolite binding; score 275
93. LPAR3 (Lysophosphatidic acid receptor 3): listed by MetaLinksDB; metabolite binding; score 275
94. LTB4R (Leukotriene B4 receptor 1): listed by MetaLinksDB; metabolite binding; score 275
95. LTB4R2 (Leukotriene B4 receptor 2): listed by MetaLinksDB; metabolite binding; score 275
96. MC1R (Melanocyte-stimulating hormone receptor): listed by MetaLinksDB; metabolite binding; score 275
97. MC2R (Adrenocorticotropic hormone receptor): listed by MetaLinksDB; metabolite binding; score 275
98. MC3R (Melanocortin receptor 3): listed by MetaLinksDB; metabolite binding; score 275
99. MC4R (Melanocortin receptor 4): listed by MetaLinksDB; metabolite binding; score 275
100. MC5R (Melanocortin receptor 5): listed by MetaLinksDB; metabolite binding; score 275
101. MCHR1 (Melanin-concentrating hormone receptor 1): listed by MetaLinksDB; metabolite binding; score 275
102. MCHR2 (Melanin-concentrating hormone receptor 2): listed by MetaLinksDB; metabolite binding; score 275
103. MLNR (Motilin receptor): listed by MetaLinksDB; metabolite binding; score 275
104. NMBR (Neuromedin-B receptor): listed by MetaLinksDB; metabolite binding; score 275
105. NMUR1 (Neuromedin-U receptor 1): listed by MetaLinksDB; metabolite binding; score 275
106. NMUR2 (Neuromedin-U receptor 2): listed by MetaLinksDB; metabolite binding; score 275
107. NPBWR2 (Neuropeptides B/W receptor type 2): listed by MetaLinksDB; metabolite binding; score 275
108. NPFFR1 (Neuropeptide FF receptor 1): listed by MetaLinksDB; metabolite binding; score 275
109. NPFFR2 (Neuropeptide FF receptor 2): listed by MetaLinksDB; metabolite binding; score 275
110. NPSR1 (Neuropeptide S receptor): listed by MetaLinksDB; metabolite binding; score 275
111. NPY1R (Neuropeptide Y receptor type 1): listed by MetaLinksDB; metabolite binding; score 275
112. NPY2R (Neuropeptide Y receptor type 2): listed by MetaLinksDB; metabolite binding; score 275
113. NPY4R (Neuropeptide Y receptor type 4): listed by MetaLinksDB; metabolite binding; score 275
114. NPY5R (Neuropeptide Y receptor type 5): listed by MetaLinksDB; metabolite binding; score 275
115. NTSR1 (Neurotensin receptor type 1): listed by MetaLinksDB; metabolite binding; score 275
116. NTSR2 (Neurotensin receptor type 2): listed by MetaLinksDB; metabolite binding; score 275
117. OPN1LW (Long-wave-sensitive opsin 1): listed by MetaLinksDB; metabolite binding; score 275
118. OPN1SW (Short-wave-sensitive opsin 1): listed by MetaLinksDB; metabolite binding; score 275
119. OPN3 (Opsin-3): listed by MetaLinksDB; metabolite binding; score 275
120. OPN4 (Melanopsin): listed by MetaLinksDB; metabolite binding; score 275
121. OPN5 (Opsin-5): listed by MetaLinksDB; metabolite binding; score 275
122. OPRD1 (Delta-type opioid receptor): listed by MetaLinksDB; metabolite binding; score 275
123. OPRK1 (Kappa-type opioid receptor): listed by MetaLinksDB; metabolite binding; score 275
124. OPRL1 (Nociceptin receptor): listed by MetaLinksDB; metabolite binding; score 275
125. OPRM1 (Mu-type opioid receptor): listed by MetaLinksDB; metabolite binding; score 275
126. OXTR (Oxytocin receptor): listed by MetaLinksDB; metabolite binding; score 275
127. PRLHR (Prolactin-releasing peptide receptor): listed by MetaLinksDB; metabolite binding; score 275
128. PROKR1 (Prokineticin receptor 1): listed by MetaLinksDB; metabolite binding; score 275
129. PROKR2 (Prokineticin receptor 2): listed by MetaLinksDB; metabolite binding; score 275
130. PTGDR (Prostaglandin D2 receptor): listed by MetaLinksDB; metabolite binding; score 275
131. PTGER1 (Prostaglandin E2 receptor EP1 subtype): listed by MetaLinksDB; metabolite binding; score 275
132. PTGER2 (Prostaglandin E2 receptor EP2 subtype): listed by MetaLinksDB; metabolite binding; score 275
133. PTGER3 (Prostaglandin E2 receptor EP3 subtype): listed by MetaLinksDB; metabolite binding; score 275
134. PTGER4 (Prostaglandin E2 receptor EP4 subtype): listed by MetaLinksDB; metabolite binding; score 275
135. PTGFR (Prostaglandin F2-alpha receptor): listed by MetaLinksDB; metabolite binding; score 275
136. PTGIR (Prostacyclin receptor): listed by MetaLinksDB; metabolite binding; score 275
137. QRFPR (Pyroglutamylated RF-amide peptide receptor): listed by MetaLinksDB; metabolite binding; score 275
138. RHO (Rhodopsin): listed by MetaLinksDB; metabolite binding; score 275
139. RXFP3 (Relaxin-3 receptor 1): listed by MetaLinksDB; metabolite binding; score 275
140. RXFP4 (Relaxin-3 receptor 2): listed by MetaLinksDB; metabolite binding; score 275
141. SSTR1 (Somatostatin receptor type 1): listed by MetaLinksDB; metabolite binding; score 275
142. SSTR2 (Somatostatin receptor type 2): listed by MetaLinksDB; metabolite binding; score 275
143. SSTR4 (Somatostatin receptor type 4): listed by MetaLinksDB; metabolite binding; score 275
144. SSTR5 (Somatostatin receptor type 5): listed by MetaLinksDB; metabolite binding; score 275
145. TAAR1 (Trace amine-associated receptor 1): listed by MetaLinksDB; metabolite binding; score 275
146. TAAR2 (Trace amine-associated receptor 2): listed by MetaLinksDB; metabolite binding; score 275
147. TAAR5 (Trace amine-associated receptor 5): listed by MetaLinksDB; metabolite binding; score 275
148. TAAR6 (Trace amine-associated receptor 6): listed by MetaLinksDB; metabolite binding; score 275
149. TAAR8 (Trace amine-associated receptor 8): listed by MetaLinksDB; metabolite binding; score 275
150. TBXA2R (Thromboxane A2 receptor): listed by MetaLinksDB; metabolite binding; score 275
151. TRHR (Thyrotropin-releasing hormone receptor): listed by MetaLinksDB; metabolite binding; score 275
152. UTS2R (Urotensin-2 receptor): listed by MetaLinksDB; metabolite binding; score 275